# References for The Thiourea Anionophore (TUAP) Family (TC 2.B.53)

Busschaert, N., P.A. Gale, C.J. Haynes, M.E. Light, S.J. Moore, C.C. Tong, J.T. Davis, and W.A. Harrell, Jr. (2010). Tripodal transmembrane transporters for bicarbonate. Chem Commun (Camb) 46: 6252-6254.
Gale, P.A., J.T. Davis, and R. Quesada. (2017). Anion transport and supramolecular medicinal chemistry. Chem Soc Rev 46: 2497-2519.
Martínez-Crespo, L. and H. Valkenier. (2022). Transmembrane Transport of Bicarbonate by Anion Receptors. Chempluschem 87: e202200266.
Wenzel, M., M.E. Light, A.P. Davis, and P.A. Gale. (2011). Thiourea isosteres as anion receptors and transmembrane transporters. Chem Commun (Camb) 47: 7641-7643.